Automatic matches of the figure's words to Homo sapiens gene names (unchecked): EGF, HBEGF, EGFR

Caption: Schematic illustration of pathways leading to stimulation of extracellular-regulated kinase (ERK) and AKT phosphorylation by fluoxetine in astrocytes. Fluoxetine binds to 5-HT2B receptors. The activation of the receptors induces protein kinase C (PKC) activity and increase of intracellular Ca2+ concentration ([Ca2+]i) by Ca2+ release from intracellular stores. The latter activates Zn-dependent metalloproteinases (MMPs) and leads to shedding of growth factor(s). The released epidermal growth factor receptor (EGFR) ligand stimulates phosphorylation of the EGFR. The downstream target of EGFR, ERK (shown in blue) is phosphorylated via the Ras/Raf/MEK pathway, and AKT is phosphorylated via PI3K pathway. PIK3 is also known to catalyze the formation of PIP3 from PIP2. During fluoxetine administration, phosphorylation of ERK and AKT was prevented after siRNA administration against the 5-HT2B receptor or after administration of inhibitors (shown in yellow) of this receptor (SB204741), of PKC (GF 109293X), of intracellular Ca2+ homeostasis (BAPTA/AM, an intracellular Ca2+ chelator), of Zn-dependent MMPs (GM6001), of the receptor-tyrosine kinase of the EGFR (AG1478), of ERK phosphorylation (U0126, a mitogen-activated kinase (MEK) inhibitor) or of the AKT pathway (LY294002, a PI3K inhibitor). This inhibition is an indication of participation of all the inhibited factors in the normal signaling pathway. (Hertz et al., ).
Paper: Chronic SSRI stimulation of astrocytic 5-HT2B receptors change multiple gene expressions/editings and metabolism of glutamate, glucose and glycogen: a potential paradigm shift. Leif Hertz, et al. Front Behav Neurosci. 2015;9:25. PMC4335176, F2
Pathway figure: Pathways leading to stimulation of extracellular-regulated kinase (ERK) and AKT phosphorylation by fluoxetine in astrocytes
